Compound: NDP-2-amino-4-oxo-2,6-dideoxy-D-galactose
KEGG compound C21317

Properties
Formula: C11H20NO13P2R

Reactions
NDP-2,6-dideoxy-D-glycero-hex-2-enos-4-ulose <=> NDP-2-amino-4-oxo-2,6-dideoxy-D-galactose (R11432)
NDP-2-amino-4-oxo-2,6-dideoxy-D-galactose <=> NDP-2-amino-2,6-dideoxy-D-galactose (R11433)

Pathways
Biosynthesis of enediyne antibiotics (map01059)
Biosynthesis of secondary metabolites (map01110)

Cross-references
PubChem: 319902564
